Possible Homo sapiens genes, matched automatically to the figure's text: CRK, GSK3B, VLDLR, CDH2

Caption: Core Reelin signaling pathway. A simplified scheme of Reelin-induced signaling events in neurons is shown. Based on a combination of phenotypic analysis of mouse mutants and biochemical studies a core Reelin signaling pathway was identified, where lipoprotein receptors interact with the phosphotyrosine-binding (PTB) domain of Disabled-1 (Dab1) via the NPXY motif in their intracellular domains. Oligomerized Reelin induces clustering of the receptor-Dab1 complexes, which induces tyrosine phosphorylation of Dab1 by Src family kinases (SFK) at different sites. This leads to site-specific modification of downstream signaling effectors, which is discussed in more detail in the text. The reciprocal activation of Src kinases (SFK) and Dab1, which underlies the prolonged increase of Dab1 phosphorylation after Reelin stimulation, is negatively regulated by p-Dab1 ubiquitinylation and degradation. It is unclear to what degree Apoer2 and Vldlr are coclustered by Reelin. Inhibition of the serine/threonine kinase Gsk3β via Akt was the first described lipoprotein receptor- and Dab1-dependent linear Reelin signaling cascade in neurons, which targets the cytoskeleton. Reelin binds to additional transmembrane proteins (coreceptors) that also interact with Dab1, which are not essential for the tyrosine phosphorylation of Dab1 but might be involved in receptor crosstalk and/or activation of additional downstream effectors. Long-lasting changes in responsive cells are induced by transcriptional regulation, which involves the gamma-secretase mediated release of receptor intracellular domains. The regulation of transmembrane proteins (N-Cadherin, Nectin) downstream of a Reelin-Dab1-Crk/CrkL-Rap1-dependent signaling cascade has been shown to be essential for Reelin’s role during neurodevelopment.
Paper: Canonical and Non-canonical Reelin Signaling. Hans H. Bock, et al. Front Cell Neurosci. 2016;10:166. PMC4928174, F1
Pathway figure: Core Reelin signaling pathway
